Automatic matches of the figure's words to Homo sapiens gene names (unchecked): FAS, REG1A, IL6, IL10, IL13, NELFCD, IL17A, IL2, CSF2, IL4, TGFB1, TGFB2, TGFB3, IL12A, IL12B, CD8A, CD8B

Caption: Interaction between the metabolic pathways and the immune cell network in pancreatic cancer. The immune network comprises the complex interactions between the innate immune cells, adaptive immune cells and the pancreatic cancer cells. Immunity in pancreatic cancer is greatly influenced by the chemokines and cytokines released by the tumor cells, such as IL-6 and IL-10, as well as those released by the immune cells, such as IL-4, IL-13 and IFN-γ. Metabolic pathways also serve an important role in the reprogramming of these immune cells, either by activating, inhibiting or polarizing these immune cells. For instance, the switch from M1 to M2 macrophages is greatly influenced by FAO and the TCA cycle. Enhanced glycolysis is necessary for T cell differentiation into their subsets, Th1, Th2, Th17 and T-regs. Th1/2/17, T helper cell type 1/2/17; T-regs, regulatory T cells; MDSC, myeloid-derived suppressor cells; DCs, dendritic cells; FAO, fatty acid oxidation; GM-CSF, granulocyte-macrophage colony-stimulating factor; PDAC, pancreatic ductal adenocarcinoma; TCA, tricarboxylic acid; PPP, pentose phosphate pathway; NK, natural killer; FAS, fatty acid synthesis.
Paper: Role of different immune cells and metabolic pathways in modulating the immune response in pancreatic cancer. Nnenna Elebo, et al. Mol Med Rep. 2020 Dec;22(6):4981-4991. PMC7646946, F1
Pathway figure: Interaction between the metabolic pathways and the immune cell network in pancreatic cancer
